A lipid-related gene of Drosophila melanogaster (LIPID MAPS Proteome Database).

GO function: octopamine receptor activity (IEA)
GO component: integral component of membrane (IEA)
Domains: G protein-coupled receptor, rhodopsin-like; GPCR, rhodopsin-like, 7TM; Octopmn_rcpt

The entry described above is Oct-TyrR, Octopamine-Tyramine receptor (Drosophila melanogaster).